A compound

Properties
Formula: C10H17OSR

Reactions
(3R)-3-Hydroxydecanoyl-[acyl-carrier protein] <=> this compound + H2O (R04535, EC 2.3.1.85, 2.3.1.86)
Decanoyl-[acp] + NAD+ <=> this compound + NADH + H+ (R04961, EC 1.3.1.9, 2.3.1.-)
Decanoyl-[acp] + NADP+ <=> this compound + NADPH + H+ (R04962, EC 1.3.1.10, 1.3.1.104)
this compound <=> cis-Dec-3-enoyl-[acp] (R07639, EC 5.3.3.14)

Pathways
Fatty acid biosynthesis (map00061)
Metabolic pathways (map01100)
Fatty acid metabolism (map01212)

Modules
Fatty acid biosynthesis, elongation (M00083)

Classification
Lipids > FA  Fatty acyls > FA07 Fatty esters > FA0706 Fatty acyl ACPs

This compound is trans-Dec-2-enoyl-[acp].
KEGG compound C05754
Also called: trans-Dec-2-enoyl-[acyl-carrier protein]; trans-2-Decenoyl-[acyl-carrier protein]; (2E)-Decenoyl-[acp]

Comment
Generic compound in reaction hierarchy

Cross-references
PubChem: 8049
LIPIDMAPS: LMFA07060012
